Polypeptide chain elongation in Streptococcus agalactiae serotype Ia (strain ATCC 27591 / A909 / CDC SS700)

Class: Protein biosynthesis

Member: Elongation factor P, gene efp (SAK_1707), UniProt Q3JZJ4
  Location: Cytoplasm
  Function: Involved in peptide bond synthesis. Stimulates efficient translation and peptide-bond synthesis on native or reconstituted 70S ribosomes in vitro. Probably functions indirectly by altering the affinity of the ribosome for aminoacyl-tRNA, thus increasing their reactivity as acceptors for peptidyl transferase.
  Evidence for the pathway: by sequence model
